MNXR169218: reaction in the MetaNetX namespace

Reaction: a ganglioside GA2 (d18:1(4E)) (MNXM1104129) + H2O (WATER) = a beta-D-Gal-(1->4)-beta-D-Glc-(1<->1)-Cer(d18:1(4E)) (MNXM1108011) + N-acetyl-beta-D-galactosamine (MNXM2543)
Not balanced or not checked.
Compounds:
- a ganglioside GA2 (d18:1(4E)) (MNXM1104129; chebi:27731), C39H69N2O18*, charge 0, SMILES [*]C(=O)N[C@@H](CO[C@@H]1O[C@H](CO)[C@@H](O[C@@H]2O[C@H](CO)[C@H](O[C@@H]3O[C@H](CO)[C@H](O)[C@H](O)[C@H]3NC(C)=O)[C@H](O)[C@H]2O)[C@H](O)[C@H]1O)[C@H](O)/C=C/CCCCCCCCCCCCC
- H2O (WATER; mnx:WATER), H2O, charge 0, SMILES [H]O[H]
- a beta-D-Gal-(1->4)-beta-D-Glc-(1<->1)-Cer(d18:1(4E)) (MNXM1108011; chebi:17950), C31H56NO13*, charge 0, SMILES [*]C(=O)N[C@@H](CO[C@@H]1O[C@H](CO)[C@@H](O[C@@H]2O[C@H](CO)[C@H](O)[C@H](O)[C@H]2O)[C@H](O)[C@H]1O)[C@H](O)/C=C/CCCCCCCCCCCCC
- N-acetyl-beta-D-galactosamine (MNXM2543; chebi:28497), C8H15NO6, charge 0, SMILES CC(=O)N[C@@H]1[C@@H](O)[C@@H](O)[C@@H](CO)O[C@H]1O

The same reaction in each source database:
- Rhea 48452: a ganglioside GA2 (d18:1(4E)) + H2O = N-acetyl-beta-D-galactosamine + a beta-D-Gal-(1->4)-beta-D-Glc-(1<->1)-Cer(d18:1(4E))
